Kinetic measurements of one enzymatic reaction
Bacillus cereus: beta-lactamase (EC 3.5.2.6), blm (P04190). Source: Analysis of the importance of the metallo-beta-lactamase active site loop in substrate binding and catalysis (PMID 12725860).
  - forward direction; rate law Michaelis-Menten; recombinant; pH 7.5, 30 °C; kcat/Km(Cefoxitin) 1400 M^-1 s^-1, Km(Cefoxitin) 0.00024 ± 3.3e-05 M, kcat 0.34 ± 0.01 s^-1
  - forward direction
Bacillus cereus: beta-lactamase (EC 3.5.2.6), P14488. Source: An overview of the kinetic parameters of class B beta-lactamases (PMID 8471035).
  - forward direction; rate law Michaelis-Menten; pH 6, 30 °C; Km(Cefoxitin) 0.0021 ± 0.000465 M, kcat 0.2 s^-1, kcat/Km(Cefoxitin) 95 M^-1 s^-1
Bacteroides fragilis: beta-lactamase (EC 3.5.2.6), ccrA (P25910). Source: Biochemical characterization of the metallo-beta-lactamase CcrA from Bacteroides fragilis TAL3636 (PMID 1510410).
  - forward direction; rate law Michaelis-Menten; recombinant; pH 7.2, 25 °C; kcat 10 s^-1, Km(Cefoxitin) 0.00011 M
Bacteroides fragilis: beta-lactamase (EC 3.5.2.6), ccrA (P25910). Source: High-yield expression, purification, and characterization of active, soluble Bacteroides fragilis metallo-beta-lactamase, CcrA (PMID 9126607).
  - forward direction; rate law Michaelis-Menten; recombinant; pH 7, 25 °C; concentration(unknown compound) 1.2e-09 M, kcat 150 s^-1, Km(Cefoxitin) 5.4e-05 M
Citrobacter freundii: beta-lactamase (EC 3.5.2.6).
  - forward direction; pH 8.2; kcat/Km(Cefoxitin) 1.3e-06 ± 9e-08 M^-1 s^-1, kcat 0.32 ± 0.04 s^-1, concentration(Cefoxitin) 2e-07 to 0.00015 M, Km(Cefoxitin) 2.5e-07 ± 2e-08 M, concentration(unknown compound) 6e-06 to 0.0156 mg/ml
Enterobacter cloacae: beta-lactamase (EC 3.5.2.6).
  - forward direction; pH 8.2; kcat 0.06 ± 0.005 s^-1, concentration(unknown compound) 1e-05 to 0.02 mg/ml, kcat/Km(Cefoxitin) 2.5e-06 ± 1e-07 M^-1 s^-1, concentration(Cefoxitin) 4e-08 to 0.00015 M, Km(Cefoxitin) 2.4e-08 ± 2e-09 M
  - forward direction; pH 8.2; kcat 0.08 ± 0.009 s^-1, Km(Cefoxitin) 2e-08 ± 3e-09 M, concentration(Cefoxitin) 4e-08 to 0.00015 M, kcat/Km(Cefoxitin) 4e-06 ± 3e-07 M^-1 s^-1, concentration(unknown compound) 1e-05 to 0.02 mg/ml
Enterobacter cloacae: beta-lactamase (EC 3.5.2.6), nmcA (P52663). Source: A kinetic study of NMC-A beta-lactamase, an Ambler class A carbapenemase also hydrolyzing cephamycins (PMID 8807798).
  - forward direction; recombinant; pH 7, 37 °C; Km(Cefoxitin) 9.3e-05 M, kcat/Km(Cefoxitin) 0.0623 M^-1 s^-1, kcat 5 s^-1
Escherichia coli: beta-lactamase (EC 3.5.2.6).
  - forward direction; pH 8.2; concentration(Cefoxitin) 2e-07 to 0.00015 M, Km(Cefoxitin) 6.5e-07 ± 7e-07 M, concentration(unknown compound) 4e-06 to 0.0172 mg/ml, kcat 0.2 ± 0.04 s^-1, kcat/Km(Cefoxitin) 3e-07 ± 2e-08 M^-1 s^-1
Escherichia coli: beta-lactamase (EC 3.5.2.6). Source: Kinetic properties of four plasmid-mediated AmpC beta-lactamases (PMID 16189104).
  - forward direction; rate law Michaelis-Menten; recombinant; pH 7, 30 °C; Km(Cefoxitin) 5e-07 M, kcat/Km(Cefoxitin) 7.4e+05 M^-1 s^-1, kcat 0.37 s^-1
  - forward direction; rate law Michaelis-Menten; recombinant; pH 7, 30 °C; kcat/Km(Cefoxitin) 7e+05 M^-1 s^-1, kcat 0.64 s^-1, Km(Cefoxitin) 7.5e-07 M
  - forward direction; rate law Michaelis-Menten; recombinant; pH 7, 30 °C; kcat/Km(Cefoxitin) 9e+05 M^-1 s^-1, Km(Cefoxitin) 5.5e-08 M, kcat 0.05 s^-1
  - forward direction; rate law Michaelis-Menten; recombinant; pH 7, 30 °C; kcat/Km(Cefoxitin) 3.3e+06 M^-1 s^-1, kcat 0.23 s^-1, Km(Cefoxitin) 7e-08 M
Escherichia coli: beta-lactamase (EC 3.5.2.6), bla (Q8KSA6). Source: Molecular and kinetic comparison of the novel extended-spectrum beta-lactamases CTX-M-25 and CTX-M-26 (PMID 15561863).
  - forward direction; recombinant; pH 7, 37 °C; kcat 0 to 0.01 s^-1
Klebsiella pneumoniae: beta-lactamase (EC 3.5.2.6).
  - forward direction; rate law Michaelis-Menten; recombinant; pH 7, 30 °C; kcat 348 ± 2.101 s^-1, Km(Cefoxitin) 5.071e-05 ± 5.092e-06 M, kcat/Km(Cefoxitin) 6.962e+06 ± 4.125e+05 M^-1 s^-1
Klebsiella pneumoniae: beta-lactamase (EC 3.5.2.6), Q79F59. Source: Characterization of the active-site residues asparagine 167 and lysine 161 of the IMP-1 metallo beta-lactamase (PMID 11287151).
  - forward direction; cofactor Zn2+; recombinant; pH 7; kcat 12.7 s^-1, Km(Cefoxitin) 1.6e-06 M, kcat/Km(Cefoxitin) 8e+06 M^-1 s^-1
  - forward direction; cofactor Zn2+
Klebsiella pneumoniae: beta-lactamase (EC 3.5.2.6), blaCTX-M-26 (Q8GD10). Source: Molecular and kinetic comparison of the novel extended-spectrum beta-lactamases CTX-M-25 and CTX-M-26 (PMID 15561863).
  - forward direction; recombinant; pH 7, 37 °C; kcat 0 to 0.01 s^-1
Morganella morganii: beta-lactamase (EC 3.5.2.6).
  - forward direction; rate law Michaelis-Menten; recombinant; pH 7, 30 °C; kcat 0.038 ± 0.0018 s^-1, kcat/Km(Cefoxitin) 2.1e+06 ± 1e+05 M^-1 s^-1, Km(Cefoxitin) 1.8e-08 ± 1.5e-09 M
Mycobacterium tuberculosis: beta-lactamase (EC 3.5.2.6), blaC (P9WKD3). Source: Irreversible inhibition of the Mycobacterium tuberculosis beta-lactamase by clavulanate (PMID 17915954).
  - forward direction; rate law Michaelis-Menten; recombinant; Km(Cefoxitin) 0.000127 ± 1.6e-05 M, kcat/Km(Cefoxitin) 6333 ± 1167 M^-1 s^-1, kcat 0.8 ± 0.1 s^-1, concentration(unknown compound) 1.7e-09 to 3e-07 M
Pseudomonas aeruginosa: beta-lactamase (EC 3.5.2.6).
  - forward direction; pH 8.2; kcat/Km(Cefoxitin) 2.4e-06 ± 1.4e-07 M^-1 s^-1, concentration(unknown compound) 0.014 mg/ml, Km(Cefoxitin) 5e-08 ± 4e-09 M, concentration(Cefoxitin) 0.0001 to 0.00015 M, kcat 0.12 ± 0.02 s^-1
Pseudomonas aeruginosa: beta-lactamase (EC 3.5.2.6), bla(BEL1) (Q3SAW3). Source: BEL-1, a novel clavulanic acid-inhibited extended-spectrum beta-lactamase, and the class 1 integron In120 in Pseudomonas aeruginosa (PMID 16127048).
  - forward direction; recombinant; pH 7, 30 °C; kcat 0 to 0.01 s^-1
Pseudomonas aeruginosa: beta-lactamase (EC 3.5.2.6), blaIMP-1 (Q79MP6). Source: Analysis of the importance of the metallo-beta-lactamase active site loop in substrate binding and catalysis (PMID 12725860).
  - forward direction
  - forward direction; rate law Michaelis-Menten; recombinant; pH 7.5, 30 °C; kcat 9 ± 3.7 s^-1, kcat/Km(Cefoxitin) 3e+06 M^-1 s^-1, Km(Cefoxitin) 3e-06 ± 1.1e-06 M
Pseudomonas putida: beta-lactamase (EC 3.5.2.6), blaVIM-6 (Q8GCU7). Source: Characterisation of the metallo-beta-lactamase VIM-6 and its genetic support (PMID 18757180).
  - forward direction; rate law Michaelis-Menten; recombinant; 30 °C; kcat/Km(Cefoxitin) 3.1e+05 M^-1 s^-1, Km(Cefoxitin) 2.3e-05 M, kcat 7 s^-1
Serratia marcescens: beta-lactamase (EC 3.5.2.6), ampC (P18539). Source: Properties of a class C beta-lactamase from Serratia marcescens (PMID 3548700).
  - forward direction; rate law Michaelis-Menten; pH 8.2, 30 °C; concentration(Cefoxitin) 0.0002 M, kcat/Km(Cefoxitin) 4.7e+04 M^-1 s^-1, kcat 0.014 ± 0.002 s^-1, Km(Cefoxitin) 3e-07 ± 3e-08 M
Stenotrophomonas maltophilia: beta-lactamase (EC 3.5.2.6).
  - forward direction; rate law Michaelis-Menten; recombinant; pH 7, 25 °C; kcat 1.9 ± 0.1 s^-1, Km(Cefoxitin) 1.1e-06 ± 1e-07 M, concentration(Cefoxitin) 1.1e-06 to 1.1e-05 M, kcat/Km(Cefoxitin) 1.7e+06 M^-1 s^-1
  - forward direction; rate law Michaelis-Menten; recombinant; pH 7, 25 °C; concentration(Cefoxitin) 3.3e-07 to 3.3e-05 M, kcat 2.2 ± 0.1 s^-1, Km(Cefoxitin) 3.3e-06 ± 4e-07 M, kcat/Km(Cefoxitin) 6.7e+05 M^-1 s^-1
Stenotrophomonas maltophilia: beta-lactamase (EC 3.5.2.6), blaS (O51899). Source: An overview of the kinetic parameters of class B beta-lactamases (PMID 8471035).
  - forward direction; rate law Michaelis-Menten; pH 7, 35 °C; Km(Cefoxitin) 2e-06 ± 5e-08 M, kcat/Km(Cefoxitin) 5.5e+05 M^-1 s^-1, kcat 1.1 s^-1
Stenotrophomonas maltophilia: beta-lactamase (EC 3.5.2.6), P52700. Source: Probing substrate binding to metallo-beta-lactamase L1 from Stenotrophomonas maltophilia by using site-directed mutagenesis (PMID 11876827).
  - forward direction; rate law Michaelis-Menten; recombinant; pH 7, 25 °C; kcat 1.9 ± 0.1 s^-1, Km(Cefoxitin) 1.1e-06 ± 1e-07 M, kcat/Km(Cefoxitin) 1.7e+06 M^-1 s^-1, concentration(Cefoxitin) 1.1e-06 to 1.1e-05 M
  - forward direction
Stenotrophomonas maltophilia: beta-lactamase (EC 3.5.2.6), P52700. Source: Metal binding Asp-120 in metallo-beta-lactamase L1 from Stenotrophomonas maltophilia plays a crucial role in catalysis (PMID 14573595).
  - forward direction
  values for wildtype L1, pH 7.0, 25.0 °C: Km(Cefoxitin) 1.1e-06 M, kcat(Cefoxitin) 1.9 s^-1, kcat/Km(Cefoxitin) 1.7e+06 M^-1 s^-1
  values for mutant D120C, pH 7.0, 25.0 °C: Km(Cefoxitin) 5.5e-05 M, kcat(Cefoxitin) 0.56 s^-1, kcat/Km(Cefoxitin) 1e+04 M^-1 s^-1
  values for mutant D120N, pH 7.0, 25.0 °C: Km(Cefoxitin) 9.8e-05 M, kcat(Cefoxitin) 1.53 s^-1, kcat/Km(Cefoxitin) 1.6e+04 M^-1 s^-1
  values for mutant D120S, pH 7.0, 25.0 °C: Km(Cefoxitin) 5.3e-05 M, kcat(Cefoxitin) 0.34 s^-1, kcat/Km(Cefoxitin) 6400 M^-1 s^-1

Reaction: H2O + Cefoxitin <-> Substituted beta-amino acid (SABIO-RK)